Rhob (MGI:MGI:107949)
Organism: Mus musculus
Type: Gene Ontology causal activity model

Annotated activities:
- Rhob has GDP binding [direct assay: PMID 8939998]
- Rhob acts causally upstream of or within intracellular protein transport [mutant phenotype: PMID 17623777]
- Rhob has protein binding; input Arhgdig [physical interaction: PMID 8939998]
- Rhob has protein binding; input Cit [physical interaction: PMID 8543060]
Other statements:
- Rhob (located in early endosome) [direct assay: PMID 17623777]
- Rhob (located in late endosome) [direct assay: PMID 17623777]
- Rhob (located in membrane) [direct assay: PMID 8939998]
- Rhob (located in plasma membrane) [direct assay: PMID 15093731]